The SdpC (Peptide-Antibiotic Killer Factor) Immunity Protein, SdpI (SdpI) Family (TC 9.A.32)
============================================================

Transporter Classification Database family. Class 9: Incompletely Characterized Transport Systems; subclass 9.A: Recognized transporters of unknown biochemical mechanism. 15 transport systems.

9.A.32.1.1  SdpC self killer factor immunity protein, SdpI (6 TMSs) (Ellermeier et al. 2006; Povolotsky et al. 2010).
Example: SdpI (YvaZ) of Bacillus subtilis (CAB15383) [Bacteria]
Substrates: protein
Protein: sdpI (O32241) - Immunity protein SdpI - Bacillus subtilis (strain 168) - 6 TMS - Membrane / Multi-pass membrane protein
PMIDs: 9384377, 16469701
Pfam: PF07853

9.A.32.1.2  Uncharacterized protein of 205 aas and 6 TMSs.
Example: UP of Lachnospiraceae bacterium A2 [Firmicutes]
Protein: R9K9J9 - Uncharacterized protein - Lachnospiraceae bacterium A2 - 6 TMS

9.A.32.1.3  SpdI family protein of 198 aas and 6 TMSs.
Example: SdpI homologue of Ruminococcus torques
Protein: CBL25912.1 - hypothetical protein RTO_12790 [[Ruminococcus] torques L2-14] - [Ruminococcus] torques L2-14 - 6 TMS

9.A.32.1.4  SpdI homologue of 222 aas and 6 TMSs.
Example: SpdI of Ezakiella peruensis
Protein: WP_099950255.1 - SdpI family protein - Ezakiella peruensis - 6 TMS

9.A.32.1.5  SpdI homolog of 339 aas and 7 or 8 TMSs.
Example: SpdI of Dorea longicatena
Protein: CUO38077.1 - Immunity protein sdpI - Dorea longicatena - 7 TMS

9.A.32.1.6  SpdI of 217 aas and 6 TMSs
Example: SpdI of Nonlabens ulvanivorans
Protein: WP_042290208.1 - SdpI family protein - Nonlabens ulvanivorans - 6 TMS

9.A.32.1.7  SpdI of 231 aas and 6 TMSs
Example: SpdI of Olsenella uli
Protein: WP_154052983.1 - SdpI family protein - Olsenella uli - 6 TMS

9.A.32.1.8  SpdI of 208 aas and 6 TMSs
Example: SpdI of Methanocorpusculum sp. GPch4
Protein: WP_167816028.1 - SdpI family protein - Methanocorpusculum sp. GPch4 - 6 TMS

9.A.32.1.9  SpdI family protein of 292 aas with 6 C-terminal TMSs
Example: SpdI homolog of Faecalibaculum rodentium
Protein: WP_158507728.1 - helix-turn-helix domain-containing protein - Faecalibaculum rodentium - 6 TMS

9.A.32.2.1  SdpC (YfhL) protein of 110 aas and 3 TMSs in a 1 + 2 TMS arrangement. It provides intrinsic resistance to antimicrobial compounds produced by other Bacilli (Butcher and Helmann 2006). It is a second B. subtilis protein (the first being SdpI) that provides immunity against the toxicity of antimicrobial compounds.
Example: SdpC or YfhL of Bacillus subtilis (O31580) [Bacteria]
Protein: yfhL (O31580) - Uncharacterized protein YfhL - Bacillus subtilis (strain 168) - 3 TMS - Cell membrane / Multi-pass membrane protein
PMIDs: 8946165, 9384377

9.A.32.2.2  Uncharacterized protein, YfhL of 131 aas and 3 TMSs.
Example: YfhL of Lactobacillus casei
Protein: C5F3G8 - Uncharacterized protein - Lactobacillus paracasei subsp. paracasei 8700:2 - 3 TMS

9.A.32.2.3  SdpI family protein of 116 aas and 3 TMSs in a 1 + 2 TMS arrangement.
Example: SpdI family protein of Cellulophaga omnivescoria
Protein: WP_077402566.1 - SdpI family protein - Cellulophaga omnivescoria - 3 TMS

9.A.32.2.4  SdpI family protein of 131 aas and 3 TM
Example: SdpI of Spirosoma endophyticum
Protein: WP_093835186.1 - SdpI family protein - Spirosoma endophyticum - 3 TMS

9.A.32.2.5  SdpI family protein of 125 aas and 3 TMSs
Example: SdpI family protein of Anaerostipes hadrus
Protein: WP_173774957.1 - SdpI family protein - Anaerostipes hadrus - 3 TMS

9.A.32.2.6  SpdI of 112 aas and 3 TMSs.
Example: SpdI protein of Myroides phaeus
Protein: WP_090409123.1 - SdpI family protein - Myroides phaeus - 3 TMS